Mifepristone
Oncorhynchus mykiss, Comparative Toxicogenomics Database, MeSH D015735

Interactions in context:
- Mifepristone binds to and results in decreased activity of NR3C1 protein (PMID 16000540)
- Mifepristone inhibits the reaction [[Zinc Sulfate co-treated with Hydrocortisone] results in increased expression of SLC30A1A mRNA] (PMID 18077514)
